RHEA:38203: 19-hydroxyandrost-4-ene-3,17-dione + reduced [NADPH--hemoprotein reductase] + O2 = 19-oxo-androst-4-ene-3,17-dione + oxidized [NADPH--hemoprotein reductase] + 2 H2O + H(+)

Left side:
- 19-hydroxyandrost-4-ene-3,17-dione: CHEBI:27576; formula C19H26O3, charge 0; SMILES C[C@]12CC[C@H]3[C@@H](CCC4=CC(=O)CC[C@@]43CO)[C@@H]1CCC2=O
- reduced [NADPH--hemoprotein reductase]: GENERIC:11964; reactive part FMNH2 (CHEBI:57618)
- O2 [dioxygen]: CHEBI:15379; formula O2, charge 0; SMILES O=O
Right side:
- 19-oxo-androst-4-ene-3,17-dione [3,17-dioxoandrost-4-en-19-al]: CHEBI:799; formula C19H24O3, charge 0; SMILES C[C@]12CC[C@H]3[C@@H](CCC4=CC(=O)CC[C@@]43C=O)[C@@H]1CCC2=O
- oxidized [NADPH--hemoprotein reductase]: GENERIC:11965; reactive part FMN (CHEBI:58210)
- H(+) [hydron]: CHEBI:15378; formula H, charge 1; SMILES [H+]
- 2 x H2O [water]: CHEBI:15377; formula H2O, charge 0; SMILES O
Reaction SMILES (left to right): [H][C@@]12CCC3=CC(=O)CC[C@]3(CO)[C@@]1([H])CC[C@]1(C)C(=O)CC[C@@]21[H].CC1=C(C)C=C2C(=C1)NC1=C(NC(=O)NC1=O)N2C[C@H](O)[C@H](O)[C@H](O)COP(=O)([O-])[O-].O=O>>[H][C@@]12CCC3=CC(=O)CC[C@]3(C=O)[C@@]1([H])CC[C@]1(C)C(=O)CC[C@@]21[H].CC1=C(C)C=C2C(=C1)/N=C1/C(=O)[N-]C(=O)N=C1N2C[C@H](O)[C@H](O)[C@H](O)COP(=O)([O-])[O-].[H]O[H].[H]O[H].[H+]
Status: approved, chemically balanced.
Cross-references: MetaCyc RXN66-345; KEGG R04759
Comment: RHEA:38203 part of RHEA:38195

Enzymes curated in Swiss-Prot (7 proteins, 7 organisms):
- Homo sapiens (Human): CYP19A1, Aromatase (P11511; physiological direction left-to-right; experimental; PMID:20385561)
- Bos taurus (Bovine): CYP19A1, Aromatase (P46194; physiological direction left-to-right; by similarity)
- Canis lupus familiaris (Dog) (Canis familiaris): CYP19A1, Aromatase (Q5QQX7; physiological direction left-to-right; by similarity)
- Capra hircus (Goat): CYP19A1, Aromatase (Q6YI21; physiological direction left-to-right; by similarity)
- Equus caballus (Horse): CYP19A1, Aromatase (O46512; physiological direction left-to-right; by similarity)
- Leucopleurus acutus (Atlantic white-sided dolphin) (Lagenorhynchus acutus): CYP19A1, Aromatase (Q69FB6; physiological direction left-to-right; by similarity)
- Mus musculus (Mouse): Cyp19a1, Aromatase (P28649; physiological direction left-to-right; by similarity)

Literature: PMID:7217091, PMID:20385561, PMID:19129847
